Iopanoic Acid
Homo sapiens, Comparative Toxicogenomics Database, MeSH D007480

Iopanoic Acid results in increased expression of mRNA:
- CNST, TBX3, ZNF676 (PMID 23397585)

Iopanoic Acid results in decreased activity of protein:
- DIO1, DIO2 (PMID 35179606)

Iopanoic Acid results in decreased expression of mRNA:
- ID3, ITGB5 (PMID 23397585)
